Caption: Shows a working model that describes a pathway for viral RNA synthesis in MHV-A59-infected cells. The model proposes that the replicase-transcriptase complex forms initially and creates a negative-strand template. It is then converted to utilize the negative strand as a template for positive-strand synthesis and, finally, the complex is inactivated by the degradation of negative-strand templates. It is also proposed that proteolytic processing of the replicase polyproteins plays a role in regulation of this pathway. Also depicted are the putative defects of specific MHV-A59 ts mutants. It remains to be shown whether or not the group IV and VI mutants (Wü ts38, Alb ts17, Wü ts18, and Wü ts36) are defective in negative-strand RNA synthesis at the non-permissive temperature.
Paper: Functional and Genetic Analysis of Coronavirus Replicase-Transcriptase Proteins. Stanley G Sawicki, et al. PLoS Pathog. 2005 Dec;1(4):e39. PMC1298938, F7
Pathway figure: Functional and Genetic Analysis of Coronavirus Replicase-Transcriptase Proteins
